Relations of Homo sapiens EMP2 in Comparative Toxicogenomics Database, through Pathway Commons
This database curates links between chemicals and genes. Its gene-to-gene pairs are inferred by rule, often only because both genes are linked to the same chemical, so the cited papers may not show a direct effect.

EMP2 has its expression controlled by INS [PMID 28628672]; NOG [PMID 27188386]; TGFB1 [PMID 30165855].
EMP2 has its state changed by AQP7 [PMID 11972053, 32406909]; AQP9 [PMID 11972053, 19341753, 32406909]; AS3MT [PMID 28537708, 32406909]; CTSL [PMID 23968587, 32406909]; CXCL8 [PMID 25435355, 28238931]; GSTO1 [PMID 16930657, 32406909]; HSPA1A [PMID 25435355, 31730894]; PNP [PMID 12928150, 19248796, 32406909]; SLCO1B1 [PMID 16479312, 32406909].
EMP2 is affected by 17beta-estradiol [PMID 16474171, 30165855]; 17beta-hydroxy-5alpha-androstan-3-one [PMID 16631469]; 2,2',4,4'-Tetrabromodiphenyl ether [PMID 19095052]; 2,3,7,8-tetrachlorodibenzodioxine [PMID 11489354, 17942748, 20106945, 21296121, 21632981, 22574217 and 3 more]; 3-isobutyl-1-methyl-7H-xanthine [PMID 16997883, 28628672]; 8-Br-cAMP [PMID 16997883, 22079614]; Arsenic Trioxide [PMID 28786057]; Copper [PMID 20971185]; N(alpha)-methyl-L-tryptophan [PMID 31054353]; S-(1,2-dichlorovinyl)-L-cysteine [PMID 35811015]; Selenium [PMID 19244175]; acrylamide [PMID 32763439]; all-trans-retinoic acid [PMID 31600526]; arsenite(3-) [PMID 32406909]; benzo[a]pyrene [PMID 22316170, 25435355, 27901495]; benzo[a]pyrene diol epoxide I [PMID 19150397, 20382639]; bisphenol A [PMID 16474171, 28628672, 30816183, 30951980, 32156529, 32528016 and 1 more]; cadmium atom [PMID 35301059]; copper(II) sulfate [PMID 19549813]; cyclosporin A [PMID 20106945, 25562108]; dexamethasone [PMID 16997883, 28628672]; dorsomorphin [PMID 27188386]; doxorubicin [PMID 29803840]; entinostat [PMID 27188386]; genistein [PMID 16474171].
EMP2 is affected by indometacin [PMID 28628672]; lipopolysaccharide [PMID 35811015]; menadione [PMID 20044591]; methylmercury chloride [PMID 28001369]; paracetamol [PMID 21420995, 22230336, 29067470, 33387578]; phenobarbital [PMID 19159669, 23091169]; phenylmercury acetate [PMID 26272509, 27188386]; polychlorobiphenyl [PMID 16474171]; potassium chromate [PMID 22714537]; progesterone [PMID 20864642]; rotenone [PMID 29955902]; silicon dioxide [PMID 25895662]; sulforaphane [PMID 31838189]; sunitinib [PMID 31533062]; trichostatin A [PMID 24935251]; valproic acid [PMID 23179753, 24383497, 24935251, 25979313, 26272509, 27188386].
EMP2 is in a complex with G3BP1.